Kinetic measurements of one enzymatic reaction
Chromobacterium violaceum: 3',5'-nucleoside bisphosphate phosphatase (EC 3.1.3.97), CV_1693 (Q7NXD4). Source: Prospecting for unannotated enzymes: discovery of a 3',5'-nucleotide bisphosphate phosphatase within the amidohydrolase superfamily (PMID 24401123).
  - forward direction; pH 7.5, 30 °C; kcat 5.4 ± 0.2 s^-1, Km(Uridine bisphosphate) 8.8e-06 ± 1e-06 M, kcat/Km(Uridine bisphosphate) 6.1e+05 ± 8e+04 M^-1 s^-1

Reaction: H2O + Uridine bisphosphate <-> Phosphate + UMP (SABIO-RK)
MetaNetX Reaction: MNXR172186